MNXR196191: R08800

Reaction: 6-dehydrogingerdione = gingerol
Not balanced or not checked.
Compounds:
- 6-dehydrogingerdione (MNXM1370803; metacycM:CPD-13645), C17H22O4, charge 0, SMILES CCCCCC(=O)/C=C(O)/C=C/C1=CC(OC)=C(O)C=C1
- gingerol (MNXM739500; chebi:10136), C17H26O4, charge 0, SMILES CCCCC[C@H](O)CC(=O)CCC1=CC=C(O)C(OC)=C1

The same reaction in each source database:
- ModelSEED rxn15796 (R08800): 4 H+ + 1-Dehydro-[6]-gingerdione = [6]-Gingerol
